Relations of Homo sapiens LCT in KEGG, through Pathway Commons
The pairs below are inferred automatically from reactions and complexes. Any citations are for those, not for the pair itself.

LCT catalyses a step that follows the step catalysed by GBA3; TREH.
LCT catalyses a step that precedes the step catalysed by GALM [PMID 6786877, 12753898]; GBA3.